# Scn5a (sodium channel, voltage-gated, type V, alpha)

Organism: Mus musculus
Source: PhosphoSitePlus regulatory sites

Modified sites with a known effect (4):
- S571 phosphorylation: PWPLRRPsTQGQPGF | domain Na_trans_cytopl | function: activity, induced; enzymatic activity, induced | note: Induce and regulate Atrial fibrillation, increase calcium mediated arrhythmia and regulates atrial myocyte late Na current and membrane excitability | PMID 24812278; 26187182; 31622781
- K1481 acetylation: NFNQQKKkLGGQDIF | domain Ion_trans | function: intracellular localization | PMID 28191886
- S1937 phosphorylation: FRQQAGSsGLSDEDA | function: activity, induced; molecular association, regulation | protein binding: FGF13 (disrupted); Calmodulin (disrupted) | note: impairs  FGF13-dependent regulation  of NaV1.5 channel inactivation | PMID 28882890
- S1988 phosphorylation: DSVTRATsDNLPVRA | function: activity, induced; molecular association, regulation | protein binding: FGF13 (disrupted); Calmodulin (disrupted) | note: impairs  FGF13-dependent regulation  of NaV1.5 channel inactivation | PMID 28882890

Protein type: Channel, sodium; Membrane protein, integral; Membrane protein, multi-pass
UniProt: Q9JJV9
